Reaction: PMF [side 1] + diphosphate [side 1] + AMP [side 1] + (11Z)-octadecenoyl-CoA [side 1] = PMF [side 2] + (11Z)-octadecenoate [side 2] + ATP [side 1] + CoA [side 1]
Mass and charge balanced. Transport between compartments.
Compounds:
- PMF (MNXM01; mnx:PMF), H, charge 1, SMILES [H+]
- diphosphate (MNXM11; chebi:33019), HO7P2, charge -3, SMILES [H]OP(=O)([O-])OP(=O)([O-])[O-]
- AMP (MNXM728294; chebi:456215), C10H12N5O7P, charge -2, SMILES NC1=NC=NC2=C1N=CN2[C@@H]1O[C@H](COP(=O)([O-])[O-])[C@@H](O)[C@H]1O
- (11Z)-octadecenoyl-CoA (MNXM728520; chebi:75121), C39H64N7O17P3S, charge -4, SMILES CCCCCC/C=C\CCCCCCCCCC(=O)SCCNC(=O)CCNC(=O)[C@H](O)C(C)(C)COP(=O)([O-])OP(=O)([O-])OC[C@H]1O[C@@H](N2C=NC3=C2N=CN=C3N)[C@H](O)[C@@H]1OP(=O)([O-])[O-]
- (11Z)-octadecenoate (MNXM1372019; chebi:30827), C18H33O2, charge -1, SMILES CCCCCC/C=C\CCCCCCCCCC(=O)[O-]
- ATP (MNXM3; chebi:30616), C10H12N5O13P3, charge -4, SMILES NC1=NC=NC2=C1N=CN2[C@@H]1O[C@H](COP(=O)([O-])OP(=O)([O-])OP(=O)([O-])[O-])[C@@H](O)[C@H]1O
- CoA (MNXM727276; chebi:57287), C21H32N7O16P3S, charge -4, SMILES CC(C)(COP(=O)([O-])OP(=O)([O-])OC[C@H]1O[C@@H](N2C=NC3=C2N=CN=C3N)[C@H](O)[C@@H]1OP(=O)([O-])[O-])[C@@H](O)C(=O)NCCC(=O)NCCS

The same reaction in each source database:
- MetaCyc: cis-vaccenate [outside] + ATP [inside] + coenzyme A [inside] + H+ [outside] => cis-vaccenoyl-CoA [inside] + AMP [inside] + diphosphate [inside] + H+ [inside]
- ModelSEED: ATP [inside] + CoA [inside] + H+ [outside] + (Z)-11-octadecenoic acid [outside] = PPi [inside] + AMP [inside] + 2 H+ [inside] + (Z)-11-octadecenoic acyl-CoA [inside]

Names: long-chain-fatty-acid--CoA ligase
EC numbers: 6.2.1.3 (long-chain-fatty-acid--CoA ligase)
Source identifiers: MetaCyc RXN0-7238, ModelSEED rxn46257
MetaNetX MNXR144145
